Organism: Homo sapiens

Regulation collected from pathway and interaction resources:
1. hsa-miR-519d-3p targets the mRNA of [this gene product] [miRTarBase; PMID 32796815]

Intercellular roles and location: intracellular, transmembrane

Target: MBOAT2
Identifier: Q6ZWT7
Protein name: Membrane-bound glycerophospholipid O-acyltransferase 2